Reaction: 4-methyl-3-oxopentanoyl-[ACP] (MNXM1091341) + CO2 (MNXM13) + CoA (MNXM727276) = 2-methylpropanoyl-CoA (MNXM1104531) + carboxyacetyl-[acyl-carrier protein] (MNXM731937)
Not balanced or not checked.
Compounds:
- 4-methyl-3-oxopentanoyl-[ACP] (MNXM1091341; rheaG:9940)
- CO2 (MNXM13; chebi:16526), CO2, charge 0, SMILES O=C=O
- CoA (MNXM727276; chebi:57287), C21H32N7O16P3S, charge -4, SMILES CC(C)(COP(=O)([O-])OP(=O)([O-])OC[C@H]1O[C@@H](N2C=NC3=C2N=CN=C3N)[C@H](O)[C@@H]1OP(=O)([O-])[O-])[C@@H](O)C(=O)NCCC(=O)NCCS
- 2-methylpropanoyl-CoA (MNXM1104531; chebi:57338), C25H38N7O17P3S, charge -4, SMILES CC(C)C(=O)SCCNC(=O)CCNC(=O)[C@H](O)C(C)(C)COP(=O)([O-])OP(=O)([O-])OC[C@H]1O[C@@H](N2C=NC3=C2N=CN=C3N)[C@H](O)[C@@H]1OP(=O)([O-])[O-]
- carboxyacetyl-[acyl-carrier protein] (MNXM731937; chebi:17330), C3H3O3S*, charge 0, SMILES [*]SC(=O)CC(=O)O

The same reaction in each source database:
- Rhea: 2-methylpropanoyl-CoA + malonyl-[ACP] + H(+) = 4-methyl-3-oxopentanoyl-[ACP] + CO2 + CoA

Names: branched-chain beta-ketoacyl-[acyl-carrier-protein] synthase
EC numbers: 2.3.1.300 (branched-chain beta-ketoacyl-[acyl-carrier-protein] synthase)
Source identifiers: Rhea 42268
MetaNetX MNXR168147
